Organism: Bacillus subtilis 168
Source: SubtiWiki

Genes in order:
1. yqcG (BSU_25860): LXG toxin, RNase
2. yqcF (BSU_25870): antitoxin

Repressed by: abrB
Activated by: spo0A

Operon: yqcG to yqcF operon
